Proposed schematic of chemokine-induced traffic and activation of DCs following DNA vaccination with plasmid-encoded Flt3L and MIP-1A
Developing DNA vaccines that call to dendritic cells. Michele A. Kutzler, et al. J Clin Invest. 2004 Nov 1;114(9):1241-1244. PMC524242, Figure 1

Proposed schematic of chemokine-induced traffic and activation of DCs following DNA vaccination with plasmid-encoded Flt3L and MIP-1α. (A) Following intramuscular injection in mice of plasmid-encoded MIP-1α (pMIP-1α) and plasmid-encoded Flt3L (pFlt3L), in combination with HIV-1 env, muscle and resident APCs are transfected with plasmid, leading to protein production. MIP-1α protein is secreted, while Flt3L is expressed on muscle cells or on the surface of resident APCs. HIV-1 env is processed, and peptides are presented by MHC class I molecules; this peptide/MHC complex stimulates CD8+ T lymphocytes. Soluble protein released by transfected cells is taken up by APCs, and via the MHC Class II pathway, the peptide/MHC complex stimulates CD4+ T lymphocytes. Cross-priming occurs in which CD8+ T cell responses are primed by exogenous class I–restricted antigens that are not expressed in, but rather are acquired by, local APCs. (B) DCs that express CCR5 are recruited to the site of immunization in response to MIP-1α secretion. DCs bind Flt3L on the surface of local APCs or muscle cells, resulting in their expansion and maturation as they migrate to the draining lymph node. How antigen is acquired by the newly recruited DCs is an important question that remains poorly understood. These DCs acquire antigen, express CCR7, and are attracted by chemokines expressed in the draining lymph nodes. (C) The same DCs as in B traffic to the draining lymph nodes, where they prime naive T cells. Mature DCs express high levels of MHC class II, costimulatory molecules, activation markers, adhesion molecules, and chemokine receptors, secrete cytokines and chemokines, and form dendrites.

Automatic matches of the figure's words to Homo sapiens gene names (unchecked): CCR7, CD80, CD83, APC
